Pathway figure: Induction of oxidative stress by a virus infection and genome replication
Paper: Therapeutic Modulation of Virus-Induced Oxidative Stress via the Nrf2-Dependent Antioxidative Pathway. Choongho Lee. Oxid Med Cell Longev. 2018;2018:6208067. PMC6234444, Figure 1
Text mining of the figure suggests these Homo sapiens genes: KEAP1, CUL3, NQO1, G6PD, CAT, MAF

Caption: Induction of oxidative stress by a virus infection and genome replication. Subsequent activation of the Nrf2 pathway and amelioration of oxidative stress-induced cellular injury. Abbreviations used within the figure are as follows. Nrf2: nuclear factor erythroid 2-related factor 2; KEAP1: Kelch-like ECH-associated protein 1; CUL3: cullin-3; AREs: antioxidant response elements; HO-1: heme oxygenase-1; NQO-1: NAD(P)H quinone oxidoreductase-1; GCL: glutamate cysteine ligase; GST: glutathione; GPx: glutathione peroxidase; SOD: superoxide dismutase; CAT: catalase; G6PD: glucose 6 phosphate dehydrogenase.
